Curated chemical-gene interactions, Comparative Toxicogenomics Database
Organism: Homo sapiens

The compound results in increased expression of protein:
- ATG5, BECN1, CDKN1A, HMOX1, PINK1, SQSTM1 (PMID 35690101)
- CCND1, CCNE1, CYP3A4, GSTM2, PCNA, UGT1A1 (PMID 38513930)
- CASP3, PTEN (PMID 20726234)
- BAX (PMID 34364837)
- MAP1LC3B (PMID 31306688)

The compound results in decreased expression of protein:
- BCL2, BIRC5, CDKN1A (PMID 22678527)
- CCND1, HDAC1, MET (PMID 20726234)
- CDKN1B, FOXO1, RBL2 (PMID 38513930)
- HMGB1 (PMID 22386814)
- ICAM1 (PMID 20005942)
- TOMM20 (PMID 35690101)

The compound analog results in decreased expression of protein:
- BCL2, CASP3, CASP9, PIK3CA, RELA, TOP1, TOP2A (PMID 26612655)

The compound analog results in decreased phosphorylation of protein:
- MAPK1, MAPK14, MAPK3, MAPK8, MTOR, NFKBIA (PMID 26612655)

The compound results in decreased phosphorylation of protein:
- AKT1, MAPK1, MAPK3, MTOR (PMID 35690101)
- NFKBIA (PMID 34364837)

The compound results in decreased activity of protein:
- CYP1A2, CYP3A4 (PMID 15043991)
- TOP1, TOP2A (PMID 10860928)

The compound results in increased cleavage of protein:
- CASP3, CASP9, PARP1 (PMID 22678527)

The compound analog results in increased expression of protein:
- ATG5, BAX (PMID 26612655)

The compound results in increased activity of protein:
- CASP3, CASP8 (PMID 20005942)

The compound analog results in increased phosphorylation of protein:
- AKT1 (PMID 26612655)

The compound analog affects the expression of protein:
- BECN1 (PMID 26612655)

The compound affects the localization of protein:
- FOXO3 (PMID 35690101)

The compound results in decreased susceptibility to protein:
- HMGB1 (PMID 22386814)

The compound analog results in increased cleavage of protein:
- PARP1 (PMID 26612655)

The compound results in decreased secretion of protein:
- PLAU (PMID 36191607)

Interactions in context:
- the compound inhibits the reaction [HMGB1 protein results in increased expression of AGER protein] (PMID 22386814)
- the compound inhibits the reaction [AKR1B10 protein results in decreased susceptibility to Doxorubicin] (PMID 25686905)
- the compound inhibits the reaction [[AKR1B10 protein results in decreased susceptibility to Doxorubicin] which results in increased expression of MMP2 mRNA] (PMID 25686905)
- the compound inhibits the reaction [[AKR1B10 protein results in decreased susceptibility to Doxorubicin] which results in increased secretion of MMP2 protein] (PMID 25686905)
- the compound inhibits the reaction [AKR1B10 protein results in increased metabolism of 4-hydroxy-2-nonenal] (PMID 27417252)
- the compound inhibits the reaction [AKR1B10 protein results in increased metabolism of 4-oxo-2-nonenal] (PMID 27417252)
- [the compound analog binds to Succinic Acid] which results in increased expression of BAX mRNA (PMID 31401087)
- [the compound analog binds to Succinic Acid] which results in increased expression of BAX protein (PMID 31401087)
- the compound inhibits the reaction [ochratoxin A results in increased expression of BAX protein] (PMID 33465424)
- [the compound results in increased susceptibility to Doxorubicin] which affects the expression of BAX mRNA (PMID 37345903)
- TRAP1 protein affects the reaction [the compound inhibits the reaction [ochratoxin A results in increased expression of BAX protein]] (PMID 33465424)
- Cisplatin promotes the reaction [the compound results in decreased expression of BCL2 protein] (PMID 31306688)
- the compound inhibits the reaction [ochratoxin A results in decreased expression of BCL2 protein] (PMID 33465424)
- the compound promotes the reaction [Cisplatin results in decreased expression of BCL2 protein] (PMID 31306688)
- [the compound results in increased susceptibility to Doxorubicin] which affects the expression of BCL2 mRNA (PMID 37345903)
- TRAP1 protein affects the reaction [the compound inhibits the reaction [ochratoxin A results in decreased expression of BCL2 protein]] (PMID 33465424)
- [the compound analog binds to Succinic Acid] which results in decreased expression of BCL2L1 mRNA (PMID 31401087)
- [the compound analog binds to Succinic Acid] which results in decreased expression of BCL2L1 protein (PMID 31401087)
- [the compound results in increased susceptibility to Doxorubicin] which affects the expression of BIRC5 mRNA (PMID 37345903)
- Ascorbic Acid inhibits the reaction [the compound results in increased cleavage of CASP3 protein] (PMID 22678527)
- Cisplatin inhibits the reaction [the compound results in increased cleavage of CASP3 protein] (PMID 31306688)
- the compound inhibits the reaction [Cisplatin results in increased cleavage of CASP3 protein] (PMID 31306688)
- the compound inhibits the reaction [ochratoxin A results in increased cleavage of CASP3 protein] (PMID 33465424)
- [the compound results in increased susceptibility to Doxorubicin] which affects the expression of CASP3 mRNA (PMID 37345903)
- [the compound results in increased susceptibility to Doxorubicin] which affects the expression of CASP8 mRNA (PMID 37345903)
- the compound inhibits the reaction [ochratoxin A results in increased cleavage of CASP9 protein] (PMID 33465424)
- the compound inhibits the reaction [tert-Butylhydroperoxide results in decreased expression of CAT protein] (PMID 20100471)
- Azacitidine inhibits the reaction [the compound inhibits the reaction [IL1B protein results in increased expression of CD274 mRNA]] (PMID 32894642)
- Azacitidine inhibits the reaction [the compound inhibits the reaction [IL1B protein results in increased expression of CD274 protein]] (PMID 32894642)
- [the compound co-treated with Gemcitabine] inhibits the reaction [IL1B protein results in increased expression of CD274 mRNA] (PMID 32894642)
- [the compound co-treated with Gemcitabine] inhibits the reaction [IL1B protein results in increased expression of CD274 protein] (PMID 32894642)
- the compound inhibits the reaction [IL1B protein results in increased expression of CD274 mRNA] (PMID 32894642)
- the compound inhibits the reaction [IL1B protein results in increased expression of CD274 protein] (PMID 32894642)
- TET3 protein inhibits the reaction [the compound inhibits the reaction [IL1B protein results in increased expression of CD274 mRNA]] (PMID 32894642)
- TET3 protein inhibits the reaction [the compound inhibits the reaction [IL1B protein results in increased expression of CD274 protein]] (PMID 32894642)
- the compound inhibits the reaction [IL1B protein results in increased phosphorylation of CHUK protein] (PMID 32894642)
- the compound inhibits the reaction [ochratoxin A results in increased expression of CYCS protein] (PMID 33465424)
- the compound inhibits the reaction [CYP1A2 protein results in increased metabolism of Phenacetin] (PMID 15043991)
- the compound inhibits the reaction [CYP3A4 protein results in increased metabolism of Midazolam] (PMID 15043991)
- the compound inhibits the reaction [ochratoxin A results in increased expression of DDIT3 protein] (PMID 33465424)
- TRAP1 protein affects the reaction [the compound inhibits the reaction [ochratoxin A results in increased expression of DDIT3 protein]] (PMID 33465424)
- [the compound results in increased susceptibility to Doxorubicin] which affects the expression of DIABLO mRNA (PMID 37345903)
- the compound results in increased expression of and results in increased phosphorylation of FOXO3 protein (PMID 35690101)
- the compound binds to and results in increased activity of GPBAR1 protein (PMID 23022524)
- [the compound binds to and results in increased activity of GPBAR1 protein] which results in increased abundance of Calcium (PMID 23022524)
- the compound inhibits the reaction [HMGB1 protein results in increased expression of ICAM1 protein] (PMID 22386814)
- the compound inhibits the reaction [HMGB1 protein results in increased expression of SELE protein] (PMID 22386814)
- the compound inhibits the reaction [HMGB1 protein results in increased expression of TNF protein] (PMID 22386814)
- the compound inhibits the reaction [HMGB1 protein results in increased expression of VCAM1 protein] (PMID 22386814)
- the compound inhibits the reaction [Lipopolysaccharides results in increased secretion of HMGB1 protein] (PMID 22386814)
- the compound inhibits the reaction [ochratoxin A results in increased expression of HSPA5 protein] (PMID 33465424)
- TRAP1 protein affects the reaction [the compound inhibits the reaction [ochratoxin A results in increased expression of HSPA5 protein]] (PMID 33465424)
- the compound inhibits the reaction [IL1B protein results in increased expression of RELA protein] (PMID 32894642)
- the compound inhibits the reaction [IL1B protein results in increased expression of TET3 mRNA] (PMID 32894642)
- the compound inhibits the reaction [IL1B protein results in increased expression of TET3 protein] (PMID 32894642)
- the compound inhibits the reaction [IL1B protein results in increased phosphorylation of NFKBIA protein] (PMID 32894642)
- [the compound co-treated with Glucose] results in increased secretion of INS protein (PMID 23022524)
- Cisplatin promotes the reaction [the compound results in increased expression of MAP1LC3B protein] (PMID 31306688)
- the compound promotes the reaction [Cisplatin results in increased expression of MAP1LC3B protein] (PMID 31306688)
- the compound results in increased expression of and results in increased lipidation of MAP1LC3B protein (PMID 35690101)
- the compound inhibits the reaction [tert-Butylhydroperoxide results in decreased expression of MAPK1 protein modified form] (PMID 20100471)
- the compound inhibits the reaction [tert-Butylhydroperoxide results in decreased expression of MAPK3 protein modified form] (PMID 20100471)
- [the compound co-treated with Irinotecan] results in decreased secretion of and results in decreased activity of and results in decreased expression of MMP2 protein (PMID 36191607)
- the compound results in decreased secretion of and results in decreased activity of and affects the expression of MMP2 protein (PMID 36191607)
- [Ursolic Acid co-treated with the compound co-treated with Irinotecan] results in decreased secretion of and results in decreased activity of and results in decreased expression of MMP2 protein (PMID 36191607)
- [Ursolic Acid co-treated with the compound] results in decreased secretion of and results in decreased activity of and results in decreased expression of MMP2 protein (PMID 36191607)
- [the compound co-treated with Irinotecan] results in decreased secretion of and results in decreased activity of and results in decreased expression of MMP9 protein (PMID 36191607)
- the compound results in decreased secretion of and results in decreased activity of and affects the expression of MMP9 protein (PMID 36191607)
- [Ursolic Acid co-treated with the compound co-treated with Irinotecan] results in decreased secretion of and results in decreased expression of MMP9 protein (PMID 36191607)
- [Ursolic Acid co-treated with the compound] results in decreased secretion of and results in decreased activity of and results in decreased expression of MMP9 protein (PMID 36191607)
- [the compound analog binds to Succinic Acid] which results in decreased expression of MYC mRNA (PMID 31401087)
- [the compound analog binds to Succinic Acid] which results in decreased expression of MYC protein (PMID 31401087)
- the compound inhibits the reaction [tert-Butylhydroperoxide results in decreased expression of NFE2L2 protein] (PMID 20100471)
- the compound promotes the reaction [NFE2L2 protein results in increased expression of SREBF1 mRNA] (PMID 28796629)
- [the compound analog binds to Succinic Acid] which results in decreased expression of NFKB1 mRNA (PMID 31401087)
- the compound affects the localization of and results in increased activity of NR1I2 protein (PMID 38513930)
- Ascorbic Acid inhibits the reaction [the compound results in increased cleavage of PARP1 protein] (PMID 22678527)
- the compound inhibits the reaction [Cisplatin results in increased cleavage of PARP1 protein] (PMID 31306688)
- [the compound co-treated with Irinotecan] results in decreased secretion of PLAU protein (PMID 36191607)
- [Ursolic Acid co-treated with the compound co-treated with Irinotecan] results in decreased secretion of PLAU protein (PMID 36191607)
- [Ursolic Acid co-treated with the compound] results in decreased secretion of PLAU protein (PMID 36191607)
- [the compound co-treated with Irinotecan] results in increased secretion of and results in decreased expression of PLAUR protein (PMID 36191607)
- the compound results in increased secretion of and results in decreased expression of PLAUR protein (PMID 36191607)
- [Ursolic Acid co-treated with the compound co-treated with Irinotecan] results in increased secretion of and results in decreased expression of PLAUR protein (PMID 36191607)
- [Ursolic Acid co-treated with the compound] results in increased secretion of and results in decreased expression of PLAUR protein (PMID 36191607)
- the compound inhibits the reaction [ochratoxin A results in increased expression of PPIF protein] (PMID 33465424)
- the compound inhibits the reaction [tert-Butylhydroperoxide results in decreased expression of PRDX1 protein] (PMID 20100471)
- [the compound analog binds to Succinic Acid] which results in decreased expression of PTGS2 mRNA (PMID 31401087)
- [the compound analog binds to Succinic Acid] which results in decreased expression of PTGS2 protein (PMID 31401087)
- [the compound analog binds to Succinic Acid] which results in decreased expression of RELA mRNA (PMID 31401087)
- the compound analog results in decreased expression of and affects the localization of RELA protein (PMID 26362502)
- [the compound analog binds to Succinic Acid] which results in decreased expression of STAT3 mRNA (PMID 31401087)
- [the compound results in increased susceptibility to Doxorubicin] which affects the expression of TP53 mRNA (PMID 37345903)
- the compound inhibits the reaction [ochratoxin A results in decreased expression of TRAP1 protein] (PMID 33465424)
- TRAP1 protein affects the reaction [the compound inhibits the reaction [ochratoxin A results in decreased expression of TRAP1 protein]] (PMID 33465424)

Effects on cell and tissue processes:
- the compound results in increased apoptotic chromosome condensation, in Pancreas, Cell Line, Tumor (PMID 22678527)
- the compound analog results in increased apoptotic process, in HL-60 Cells (PMID 26362502)
- the compound analog results in increased apoptotic process, in MCF-7 Cells (PMID 26612655)
- the compound inhibits the reaction [ochratoxin A results in increased apoptotic process], in Kidney Tubules, Proximal, Cell Line (PMID 33465424)
- the compound results in decreased apoptotic process, in Kidney Tubules, Proximal, Cell Line (PMID 33465424)
- the compound results in increased apoptotic process, in Skin, Cell Line, Tumor (PMID 34364837)
- the compound results in increased apoptotic process, in HCT116 Cells (PMID 35690101)
- [the compound results in increased cleavage of CASP3 protein] which results in increased apoptotic process, in HCT116 Cells (PMID 35690101)
- [the compound results in increased cleavage of PARP1 protein] which results in increased apoptotic process, in HCT116 Cells (PMID 35690101)
- [the compound results in increased susceptibility to Doxorubicin] which affects apoptotic process, in Pancreas, Cell Line, Tumor (PMID 37345903)
- the compound results in increased autophagosome assembly, in HCT116 Cells (PMID 35690101)
- the compound analog results in increased autophagy, in MCF-7 Cells (PMID 26612655)
- [the compound results in increased expression of and results in increased lipidation of MAP1LC3B protein] which results in increased autophagy, in HCT116 Cells (PMID 35690101)
- [the compound results in increased expression of ATG5 protein] which results in increased autophagy, in HCT116 Cells (PMID 35690101)
- [the compound results in increased expression of BECN1 protein] which results in increased autophagy, in HCT116 Cells (PMID 35690101)
- the compound inhibits the reaction [IL1A protein results in decreased cell-cell signaling], in Human Umbilical Vein Endothelial Cells, Cell Line (PMID 11488454)
- [the compound results in increased susceptibility to Doxorubicin] which affects cell chemotaxis, in Pancreas, Cell Line, Tumor (PMID 37345903)
- the compound results in decreased cell cycle phase transition, in Epithelial Cells, Cell Line, Tumor (PMID 28868958)
- the compound affects the reaction [Cisplatin results in increased cell death], in Kidney Tubules, Proximal, Cells, Cultured (PMID 28959534)
- the compound affects the reaction [Cisplatin results in increased cell death], in HEK293 Cells (PMID 28959534)
- the compound analog inhibits the reaction [Methylmercury Compounds results in decreased cell growth], in Caco-2 Cells (PMID 30776458)
- [the compound analog results in decreased mercury ion transport] inhibits the reaction [Methylmercury Compounds results in decreased cell growth], in Caco-2 Cells (PMID 30776458)
- [the compound analog results in decreased uptake of Methylmercury Compounds] inhibits the reaction [Methylmercury Compounds results in decreased cell growth], in Caco-2 Cells (PMID 30776458)
- the compound results in decreased cell growth, in Prostate, PC-3 Cells (PMID 39180863)
- the compound inhibits the reaction [[AKR1B10 protein results in decreased susceptibility to Doxorubicin] which results in increased cell migration], in Stomach, Cell Line, Tumor (PMID 25686905)
- the compound inhibits the reaction [sulforaphane results in increased cell migration], in Stomach, Cell Line, Tumor (PMID 25686905)
- the compound analog results in decreased cell population proliferation, in Breast, Cell Line, Tumor (PMID 24291674)
- the compound analog results in decreased cell population proliferation, in MCF-7 Cells (PMID 26612655)
- the compound results in decreased cell population proliferation, in MCF-7 Cells (PMID 28322779)
- the compound results in decreased cell population proliferation, in Breast, Cell Line, Tumor (PMID 28322779)
- [Doxorubicin co-treated with the compound] results in decreased cellular metabolic process, in Pancreas, Cell Line, Tumor (PMID 37345903)
- [the compound co-treated with Verapamil] results in decreased cellular metabolic process, in Hep G2 Cells (PMID 31704064)
- the compound inhibits the reaction [IL1B protein results in increased cellular metabolic process], in Stomach, Cell Line, Tumor (PMID 32894642)
- the compound inhibits the reaction [ochratoxin A results in decreased cellular metabolic process], in Kidney Tubules, Proximal, Cell Line (PMID 33465424)
- the compound promotes the reaction [Cisplatin results in decreased cellular metabolic process], in HeLa Cells (PMID 31306688)
- the compound results in decreased cellular metabolic process, in Breast, Cell Line, Tumor (PMID 31704064)
- the compound results in decreased cellular metabolic process, in HeLa Cells (PMID 31306688)
- the compound results in decreased cellular metabolic process, in Skin, Cell Line, Tumor (PMID 34364837)
- the compound results in decreased cellular metabolic process, in HCT116 Cells (PMID 35690101)
- the compound results in decreased cellular metabolic process, in Pancreas, Cell Line, Tumor (PMID 37345903)
- the compound results in increased cellular metabolic process, in Kidney Tubules, Proximal, Cell Line (PMID 33465424)
- [the compound results in increased susceptibility to Cisplatin] which results in decreased cellular metabolic process, in HeLa Cells (PMID 31306688)
- [the compound results in increased susceptibility to Fluorouracil] which results in decreased cellular metabolic process, in HCT116 Cells (PMID 35690101)
- the compound results in increased cellular response to xenobiotic stimulus, in Stomach, Cell Line, Tumor (PMID 27417252)
- [the compound results in increased cellular response to xenobiotic stimulus] which results in increased susceptibility to Cisplatin, in Stomach, Cell Line, Tumor (PMID 27417252)
- the compound inhibits the reaction [IL1B protein results in increased DNA demethylase activity], in Stomach, Cell Line, Tumor (PMID 32894642)
- the compound analog results in decreased mercury ion transport, in Caco-2 Cells (PMID 30776458)
- [Ursolic Acid co-treated with the compound] affects metabolic process, in HT29 Cells (PMID 36191607)
- [the compound results in decreased expression of TOMM20 protein] which results in increased mitophagy, in HCT116 Cells (PMID 35690101)
- [the compound results in increased expression of PINK1 protein] which results in increased mitophagy, in HCT116 Cells (PMID 35690101)
- [the compound results in increased expression of SQSTM1 protein] which results in increased mitophagy, in HCT116 Cells (PMID 35690101)
- the compound results in increased necrotic cell death, in HCT116 Cells (PMID 35690101)
- Ascorbic Acid inhibits the reaction [the compound results in increased negative regulation of cell population proliferation], in Pancreas, Cell Line, Tumor (PMID 22678527)
- [the compound analog binds to Succinic Acid] which results in increased negative regulation of cell population proliferation, in Hep G2 Cells (PMID 31401087)
- the compound promotes the reaction [Doxorubicin results in increased negative regulation of cell population proliferation], in Stomach, Cell Line, Tumor (PMID 31563593)
- the compound results in increased negative regulation of cell population proliferation, in Pancreas, Cell Line, Tumor (PMID 22678527)
- the compound analog results in increased negative regulation of mitotic cell cycle, in MCF-7 Cells (PMID 26612655)
- the compound results in increased negative regulation of mitotic cell cycle, in Pancreas, Cell Line, Tumor (PMID 22678527)
- [the compound analog binds to Succinic Acid] which results in increased negative regulation of protein localization to nucleus, in Hep G2 Cells (PMID 31401087)
- [[the compound analog binds to Succinic Acid] which results in increased negative regulation of protein localization to nucleus] which affects the localization of NFKB1 protein, in Hep G2 Cells (PMID 31401087)
- [[the compound analog binds to Succinic Acid] which results in increased negative regulation of protein localization to nucleus] which affects the localization of RELA protein, in Hep G2 Cells (PMID 31401087)
- [[the compound analog binds to Succinic Acid] which results in increased negative regulation of protein localization to nucleus] which affects the localization of STAT3 protein, in Hep G2 Cells (PMID 31401087)
- [[the compound analog binds to Succinic Acid] which results in increased negative regulation of protein localization to nucleus] which affects the localization of STAT5A protein, in Hep G2 Cells (PMID 31401087)
- [[the compound analog binds to Succinic Acid] which results in increased negative regulation of protein localization to nucleus] which affects the localization of STAT5B protein, in Hep G2 Cells (PMID 31401087)
- the compound results in increased nuclear fragmentation involved in apoptotic nuclear change, in Pancreas, Cell Line, Tumor (PMID 22678527)
- Ascorbic Acid inhibits the reaction [the compound results in increased positive regulation of apoptotic DNA fragmentation], in Pancreas, Cell Line, Tumor (PMID 22678527)
- the compound results in increased positive regulation of apoptotic DNA fragmentation, in Pancreas, Cell Line, Tumor (PMID 22678527)
- Ascorbic Acid inhibits the reaction [the compound results in increased positive regulation of lysosomal membrane permeability], in Pancreas, Cell Line, Tumor (PMID 22678527)
- Ascorbic Acid inhibits the reaction [[the compound results in increased positive regulation of lysosomal membrane permeability] which affects the localization of CTSB protein], in Pancreas, Cell Line, Tumor (PMID 22678527)
- the compound results in increased positive regulation of lysosomal membrane permeability, in Pancreas, Cell Line, Tumor (PMID 22678527)
- [the compound results in increased positive regulation of lysosomal membrane permeability] which affects the localization of CTSB protein, in Pancreas, Cell Line, Tumor (PMID 22678527)
- Ascorbic Acid inhibits the reaction [the compound results in increased positive regulation of mitochondrial depolarization], in Pancreas, Cell Line, Tumor (PMID 22678527)
- the compound results in increased positive regulation of mitochondrial depolarization, in Pancreas, Cell Line, Tumor (PMID 22678527)
- the compound results in increased positive regulation of reactive oxygen species biosynthetic process, in Pancreas, Cell Line, Tumor (PMID 22678527)
- Ascorbic Acid inhibits the reaction [the compound results in increased positive regulation of release of cytochrome c from mitochondria], in Pancreas, Cell Line, Tumor (PMID 22678527)
- the compound results in increased positive regulation of release of cytochrome c from mitochondria, in Pancreas, Cell Line, Tumor (PMID 22678527)
- the compound affects protein import into nucleus, in HCT116 Cells (PMID 35690101)
- [the compound affects protein import into nucleus] which results in increased import of FOXO3 protein, in HCT116 Cells (PMID 35690101)
- the compound promotes the reaction [Doxorubicin results in increased protein lipidation involved in autophagosome assembly], in Intestine, Large, Cell Line, Tumor (PMID 31563593)
- the compound inhibits the reaction [Tetradecanoylphorbol Acetate results in increased superoxide anion generation], in HL-60 Cells (PMID 12628514)
- [the compound co-treated with Irinotecan] results in decreased wound healing, spreading of cells, in Colon, Cell Line (PMID 36191607)
- [the compound co-treated with Irinotecan] results in decreased wound healing, spreading of cells, in HT29 Cells (PMID 36191607)
- [the compound co-treated with Irinotecan] results in decreased wound healing, spreading of cells, in Colon, Cell Line, Tumor (PMID 36191607)
- the compound results in decreased wound healing, spreading of cells, in Colon, Cell Line, Tumor (PMID 36191607)
- [the compound results in increased susceptibility to Doxorubicin] which affects wound healing, spreading of cells, in Pancreas, Cell Line, Tumor (PMID 37345903)
- the compound results in increased wound healing, spreading of cells, in Colon, Cell Line (PMID 36191607)
- [Ursolic Acid co-treated with the compound co-treated with Irinotecan] results in decreased wound healing, spreading of cells, in Colon, Cell Line (PMID 36191607)
- [Ursolic Acid co-treated with the compound co-treated with Irinotecan] results in decreased wound healing, spreading of cells, in HT29 Cells (PMID 36191607)
- [Ursolic Acid co-treated with the compound co-treated with Irinotecan] results in decreased wound healing, spreading of cells, in Colon, Cell Line, Tumor (PMID 36191607)
- [Ursolic Acid co-treated with the compound] results in decreased wound healing, spreading of cells, in HT29 Cells (PMID 36191607)
- [Ursolic Acid co-treated with the compound] results in decreased wound healing, spreading of cells, in Colon, Cell Line, Tumor (PMID 36191607)

Compound: Oleanolic Acid (MeSH D009828)
